batimastat
Mus musculus, Comparative Toxicogenomics Database, MeSH C080985

Batimastat results in decreased cleavage of protein:
- Il5ra (PMID 12444155)

Interactions in context:
- batimastat results in decreased metabolism of and results in decreased secretion of ACHE protein (PMID 23047022)
